Actr3: innate immunity interactions
Curated in InnateDB. Organism: Mus musculus.

- Complex of 20 interactors (physical association). pull down, B cell, B-lymphoma cell line, PMID 21186367
- Eed interacts with Actr3 (physical association). coimmunoprecipitation, stem cell, embryo, PMID 24457600; affinity chromatography technology, PMID 24457600